Text mining of the figure suggests these Homo sapiens genes: TGFB3, BMP2, TGFB1, BMP4, TGFBR2, BMPR2, TGFBR3, APC, SMAD5, SMAD1, SMAD3, CTNNB1, SMAD6, SMAD4, SMAD7

Caption: Loss of Axin2 can cause MVD by shifting TGFβ/SMAD3 pathway toward WNT/β-catenin and BMP signaling. This hypothetical model is based on published findings. In the absence of Axin2, TGFβ-dependent SMAD3 signaling is expected to decrease (indicated by a minus [-] sign), whereas both WNT-dependent β-catenin and BMP-dependent SMAD1/5 signaling are likely to increase (indicated a plus [+] sign). Without the WNT, the destruction complex remains in the cytoplasm, where it ubiquitinates β-catenin by β-TrCP. WNT induces the association of the intact complex with phosphorylated LRP. After binding to LRP, the destruction complex still captures and phosphorylates β-catenin, but ubiquitination by β-TrCP is blocked. Newly synthesized β-catenin accumulates. TGFβ2 and/or BMP2 both could bind to TGFβR3, suggesting a crosstalk between TGFβ and BMP pathways. Fibrillin-1 is thought to restrict bioavailability of both TGFβ and BMP ligands. Both endoglin and TGFβR3 facilitates ligand binding to the canonical TGFβ-receptor (TGFβR1/TGFβR2) heteromeric complex. Axin which interacts with SMAD3 and TGFβRs promotes phosphorylation of the TGFβ-specific SMADs (i.e. pSMAD2/3). Canonical BMP signaling occurs through BMP receptors and BMP-specific SMADs (i.e. SMAD1/5). WNT, TGFβ and BMP signaling each induces specific target genes such as Smad7, Axin 2, and Periostin, respectively. Based on the individual activities of WNT, TGFβ, and BMPs in MVD, the overall signaling integration may play an important role in MVD.
Paper: Increased canonical WNT/β-catenin signalling and myxomatous valve disease . Sunita Chopra, et al. Cardiovasc Res. 2017 Jan;113(1):6-9. PMC5220678, F2
Pathway figure: Loss of Axin2 can cause MVD by shifting TGFB/SMAD3 pathway toward WNT/Beta-catenin and BMP signaling
